# Neuropeptide EI
KEGG compound C16104

Properties:
- Sequence: Glu Ile Gly Asp Glu Glu Asn Ser Ala Lys Phe Pro Ile-NH2
- Type: Peptide
- Organism: Homo sapiens

Classification:
- Bioactive peptides > Neuropeptides > Feeding-related peptide

Cross-references:
- PubChem: 47205414
- NIKKAJI: J2.797.800B
